MNXR206647: reaction in the MetaNetX namespace

Reaction: 3-oxo-(12Z,15Z,18Z,21Z)-tetracosatetraenoyl-CoA + CO2 + CoA = malonyl-CoA + all-cis-10,13,16,19-docosatetraenoyl-CoA + H(+)
Mass and charge balanced.
Compounds:
- 3-oxo-(12Z,15Z,18Z,21Z)-tetracosatetraenoyl-CoA (MNXM1102114; chebi:74427), C45H68N7O18P3S, charge -4, SMILES CC/C=C\C/C=C\C/C=C\C/C=C\CCCCCCCCC(=O)CC(=O)SCCNC(=O)CCNC(=O)[C@H](O)C(C)(C)COP(=O)([O-])OP(=O)([O-])OC[C@H]1O[C@@H](N2C=NC3=C2N=CN=C3N)[C@H](O)[C@@H]1OP(=O)([O-])[O-]
- CO2 (MNXM13; chebi:16526), CO2, charge 0, SMILES O=C=O
- CoA (MNXM727276; chebi:57287), C21H32N7O16P3S, charge -4, SMILES CC(C)(COP(=O)([O-])OP(=O)([O-])OC[C@H]1O[C@@H](N2C=NC3=C2N=CN=C3N)[C@H](O)[C@@H]1OP(=O)([O-])[O-])[C@@H](O)C(=O)NCCC(=O)NCCS
- malonyl-CoA (MNXM1106093; chebi:57384), C24H33N7O19P3S, charge -5, SMILES CC(C)(COP(=O)([O-])OP(=O)([O-])OC[C@H]1O[C@@H](N2C=NC3=C2N=CN=C3N)[C@H](O)[C@@H]1OP(=O)([O-])[O-])[C@@H](O)C(=O)NCCC(=O)NCCSC(=O)CC(=O)[O-]
- all-cis-10,13,16,19-docosatetraenoyl-CoA (MNXM1560355; vmhM:CE4854), C43H66N7O17P3S, charge -4, SMILES CCC=CCC=CCC=CCC=CCCCCCCCCC(=O)SCCN=C([O-])CCN=C([O-])C(O)C(C)(C)COP(=O)(O)OP(=O)(O)OCC1OC(N2C=NC3=C(N)N=CN=C32)C(O)C1OP(=O)([O-])[O-]
- H(+) (MNXM1; mnx:PROTON), H, charge 1, SMILES [H+]

The same reaction in each source database:
- VMH RE3174C: h + Malonyl-CoA + all-cis-10,13,16,19-docosatetraenoyl-CoA => Carbon dioxide + Coenzyme A + 3-oxo-tetracosa-12,15,18,21-all-cis-tetraenoyl-CoA
- VMH RE3174R: h + Malonyl-CoA + all-cis-10,13,16,19-docosatetraenoyl-CoA => Carbon dioxide + Coenzyme A + 3-oxo-tetracosa-12,15,18,21-all-cis-tetraenoyl-CoA
